Carnitine metabolism in Staphylococcus epidermidis (strain ATCC 12228 / FDA PCI 1200)

Class: Amine and polyamine metabolism

Member: L-carnitine dehydrogenase, gene SE_0220, UniProt Q8CQB9, EC 1.1.1.108
  carnitine + NAD(+) = 3-dehydrocarnitine + NADH + H(+) [RHEA:19265]
  Location: Cytoplasm
  Function: Catalyzes the NAD(+)-dependent oxidation of L-carnitine to 3-dehydrocarnitine.
  Evidence for the pathway: by sequence model
